doxifluridine
Homo sapiens, Comparative Toxicogenomics Database, MeSH C025034

Doxifluridine affects the expression of mRNA:
- DPYD, TYMP, TYMS (PMID 18630517)

Doxifluridine results in increased expression of mRNA:
- CXCL8, IL6 (PMID 35147423)

Doxifluridine results in increased secretion of protein:
- CXCL8, IL6 (PMID 35147423)

Interactions in context:
- ACAA1 protein results in increased susceptibility to doxifluridine (PMID 16734730)
- AGR2 protein results in increased susceptibility to doxifluridine (PMID 16734730)
- AKR1B1 protein results in decreased susceptibility to doxifluridine (PMID 16734730)
- AKR1C3 protein results in increased susceptibility to doxifluridine (PMID 16734730)
- ANXA8 protein results in decreased susceptibility to doxifluridine (PMID 16734730)
- ARL4D protein results in decreased susceptibility to doxifluridine (PMID 16734730)
- AXL protein results in decreased susceptibility to doxifluridine (PMID 16734730)
- CCN1 protein results in decreased susceptibility to doxifluridine (PMID 16734730)
- CIB1 protein results in increased susceptibility to doxifluridine (PMID 16734730)
- CLDN3 protein results in increased susceptibility to doxifluridine (PMID 16734730)
- 3-(4-methylphenylsulfonyl)-2-propenenitrile inhibits the reaction [doxifluridine results in increased expression of CXCL8 mRNA] (PMID 35147423)
- 3-(4-methylphenylsulfonyl)-2-propenenitrile inhibits the reaction [doxifluridine results in increased secretion of CXCL8 protein] (PMID 35147423)
- alpha-cyano-(3,4-dihydroxy)-N-benzylcinnamide inhibits the reaction [doxifluridine results in increased expression of CXCL8 mRNA] (PMID 35147423)
- pyrazolanthrone inhibits the reaction [doxifluridine results in increased expression of CXCL8 mRNA] (PMID 35147423)
- SB 203580 inhibits the reaction [doxifluridine results in increased expression of CXCL8 mRNA] (PMID 35147423)
- DAPK1 protein results in increased susceptibility to doxifluridine (PMID 16734730)
- DPYD protein affects the susceptibility to doxifluridine (PMID 16646564)
- DPYD protein results in decreased susceptibility to doxifluridine (PMID 16734730)
- [Paclitaxel co-treated with doxifluridine] affects the expression of DPYD mRNA (PMID 18630517)
- DSE protein results in decreased susceptibility to doxifluridine (PMID 16734730)
- ELF3 protein results in increased susceptibility to doxifluridine (PMID 16734730)
- EPS8 protein results in increased susceptibility to doxifluridine (PMID 16734730)
- ERBB3 protein results in increased susceptibility to doxifluridine (PMID 16734730)
- ETNK1 protein results in increased susceptibility to doxifluridine (PMID 16734730)
- FHL1 protein results in decreased susceptibility to doxifluridine (PMID 16734730)
- FLII protein results in decreased susceptibility to doxifluridine (PMID 16734730)
- FUCA1 protein results in increased susceptibility to doxifluridine (PMID 16734730)
- HIF1A protein results in decreased susceptibility to doxifluridine (PMID 16734730)
- HRAS protein results in decreased susceptibility to doxifluridine (PMID 16734730)
- ICAM3 protein results in increased susceptibility to doxifluridine (PMID 16734730)
- [TYMP protein results in increased expression of IFNA1 mRNA] which results in increased susceptibility to doxifluridine (PMID 17988526)
- [IFNG protein results in increased expression of TYMP protein] which results in increased susceptibility to doxifluridine (PMID 15301717)
- IL17RB protein results in increased susceptibility to doxifluridine (PMID 16734730)
- 3-(4-methylphenylsulfonyl)-2-propenenitrile inhibits the reaction [doxifluridine results in increased expression of IL6 mRNA] (PMID 35147423)
- 3-(4-methylphenylsulfonyl)-2-propenenitrile inhibits the reaction [doxifluridine results in increased secretion of IL6 protein] (PMID 35147423)
- alpha-cyano-(3,4-dihydroxy)-N-benzylcinnamide inhibits the reaction [doxifluridine results in increased expression of IL6 mRNA] (PMID 35147423)
- pyrazolanthrone inhibits the reaction [doxifluridine results in increased expression of IL6 mRNA] (PMID 35147423)
- SB 203580 inhibits the reaction [doxifluridine results in increased expression of IL6 mRNA] (PMID 35147423)
- SB 203580 inhibits the reaction [doxifluridine results in increased secretion of IL6 protein] (PMID 35147423)
- LGALS4 protein results in increased susceptibility to doxifluridine (PMID 16734730)
- MRE11 protein results in decreased susceptibility to doxifluridine (PMID 16734730)
- MYB protein results in increased susceptibility to doxifluridine (PMID 16734730)
- NME7 protein results in decreased susceptibility to doxifluridine (PMID 16734730)
- OSMR protein results in decreased susceptibility to doxifluridine (PMID 16734730)
- PKD2 protein results in decreased susceptibility to doxifluridine (PMID 16734730)
- PKP2 protein results in increased susceptibility to doxifluridine (PMID 16734730)
- PLCE1 protein results in increased susceptibility to doxifluridine (PMID 16734730)
- PLOD2 protein results in decreased susceptibility to doxifluridine (PMID 16734730)
- PRKACB protein results in decreased susceptibility to doxifluridine (PMID 16734730)
- PTPN13 protein results in decreased susceptibility to doxifluridine (PMID 16734730)
- PYGB protein results in increased susceptibility to doxifluridine (PMID 16734730)
- RAB40B protein results in increased susceptibility to doxifluridine (PMID 16734730)
- RPA1 protein results in decreased susceptibility to doxifluridine (PMID 16734730)
- RRAS2 protein results in decreased susceptibility to doxifluridine (PMID 16734730)
- SINHCAF protein results in increased susceptibility to doxifluridine (PMID 16734730)
- STIP1 protein results in decreased susceptibility to doxifluridine (PMID 16734730)
- TEAD1 protein results in decreased susceptibility to doxifluridine (PMID 16734730)
- TFF1 protein results in increased susceptibility to doxifluridine (PMID 16734730)
- THBS1 protein results in decreased susceptibility to doxifluridine (PMID 16734730)
- doxifluridine promotes the reaction [TNF protein results in increased expression of TYMP mRNA] (PMID 17988526)
- [5-chloro-6-(1-(2-iminopyrrolidinyl) methyl)uracil hydrochloride results in decreased activity of TYMP protein] results in decreased susceptibility to [Zidovudine co-treated with doxifluridine] (PMID 16457948)
- [5-chloro-6-(1-(2-iminopyrrolidinyl) methyl)uracil hydrochloride results in decreased activity of TYMP protein] which results in decreased susceptibility to doxifluridine (PMID 16457948)
- [Paclitaxel co-treated with doxifluridine] affects the expression of TYMP mRNA (PMID 18630517)
- TYMP protein results in increased metabolism of doxifluridine (PMID 21804305)
- TYMP protein results in increased susceptibility to doxifluridine (PMID 15864645)
- [Zidovudine results in increased activity of TYMP protein] which results in increased susceptibility to doxifluridine (PMID 16457948)
- [Paclitaxel co-treated with doxifluridine] affects the expression of TYMS mRNA (PMID 18630517)
- TYMS protein results in decreased susceptibility to doxifluridine (PMID 16734730)

Effects on cell and tissue processes:
- doxifluridine results in increased cell death (PMID 19816940)
- doxifluridine results in decreased cell population proliferation (PMID 19816940)
- benzyloxycarbonyl-valyl-alanyl-aspartyl-fluoromethane inhibits the reaction [doxifluridine results in increased phosphatidylserine exposure on apoptotic cell surface], in Kidney Tubules, Proximal, Cell Line, Tumor (PMID 17097791)
- doxifluridine results in increased phosphatidylserine exposure on apoptotic cell surface, in Kidney Tubules, Proximal, Cell Line, Tumor (PMID 17097791)
- doxifluridine results in decreased positive regulation of cell population proliferation, in HEK293 Cells (PMID 15897250)
